Left side:
- 3-O-methyl-L-dopa [3-O-methyldopa zwitterion] (outside): CHEBI:133668; formula C10H13NO4, charge 0; SMILES COc1cc(C[C@H]([NH3+])C(=O)[O-])ccc1O
- L-leucine [L-leucine zwitterion] (inside): CHEBI:57427; formula C6H13NO2, charge 0; SMILES CC(C)C[C@H]([NH3+])C(=O)[O-]
Right side:
- 3-O-methyl-L-dopa [3-O-methyldopa zwitterion] (inside): CHEBI:133668; formula C10H13NO4, charge 0; SMILES COc1cc(C[C@H]([NH3+])C(=O)[O-])ccc1O
- L-leucine [L-leucine zwitterion] (outside): CHEBI:57427; formula C6H13NO2, charge 0; SMILES CC(C)C[C@H]([NH3+])C(=O)[O-]
Reaction SMILES (left to right): COC1=CC(C[C@H]([NH3+])C(=O)[O-])=CC=C1O.CC(C)C[C@H]([NH3+])C(=O)[O-]>>COC1=CC(C[C@H]([NH3+])C(=O)[O-])=CC=C1O.CC(C)C[C@H]([NH3+])C(=O)[O-]
Status: approved, transport across a membrane, chemically balanced.

Enzymes curated in Swiss-Prot (4 proteins, 4 organisms):
- Homo sapiens (Human): SLC7A5, Large neutral amino acids transporter small subunit 1 (Q01650; experimental; PMID:12225859)
- Mus musculus (Mouse): Slc7a5, Large neutral amino acids transporter small subunit 1 (Q9Z127; by similarity)
- Oryctolagus cuniculus (Rabbit): SLC7A5, Large neutral amino acids transporter small subunit 1 (Q7YQK4; by similarity)
- Rattus norvegicus (Rat): Slc7a5, Large neutral amino acids transporter small subunit 1 (Q63016; by similarity)

Literature: PMID:12225859

These participants make up RHEA:86731: 3-O-methyl-L-dopa(out) + L-leucine(in) = 3-O-methyl-L-dopa(in) + L-leucine(out)
